MIR219A1 (Homo sapiens): relations recorded in Comparative Toxicogenomics Database

MIR219A1 is affected by Lactic Acid [PMID 30851411]; decabromodiphenyl ether [PMID 34166751]; ochratoxin A [PMID 30428381]; sodium arsenite [PMID 28972549, 34032870].